(CHRNA4)2:(CHRNB2)3 acetylcholine receptor signaling pathway gated by Acetylcholine, calcium transport. (Human)
Organism: Homo sapiens
Type: Gene Ontology causal activity model
Gene products: CHRNA4, CHRNB2

Activities:
1. acetylcholine-gated monoatomic cation-selective channel activity, enabled by acetylcholine-gated channel complex (made of CHRNA4, CHRNB2) [PMID 17132685]
   calcium(2+) (located in synaptic cleft) => calcium(2+) (located in presynapse) [PMID 17132685]
   occurs in: presynaptic membrane [PMID 17132685]
   part of: acetylcholine receptor signaling pathway (part of synaptic transmission, cholinergic) [PMID 17132685]
   small-molecule activator (+): acetylcholine (located in synaptic cleft)
Other statements:
- synaptic cleft